FAM20C: pathway-derived functional interactions
Reactome functional interaction network. Organism: Homo sapiens.

- FAM20C acts on and is acted on by [activation, catalysis, same complex, shared input] ADAM10, AFP, AHSG, ALB, AMBN, AMELX, AMTN, ANO8, APLP2, APOA1, APOA2, APOA5, APOB, APOE, APOL1, APP, BMP15, BMP4, BPIFB2, C3, C4A, CALU, CCN1, CDH2, CHGB, CHRDL1, CKAP4, CP, CSF1, CST3, DMP1, DNAJC3, ENAM, EVA1A, F5, FBN1, FGA, FGF23, FGG, FN1, FSTL1, FSTL3, FUCA2, GAS6, GOLM1, GPC3, HRC, HSP90B1, IGFBP1, IGFBP3, IGFBP4, IGFBP5, IGFBP7, IL6, ITIH2, KNG1, KTN1, LAMB1, LAMB2, LAMC1, LGALS1, LTBP1, MATN3, MBTPS1, MELTF, MEN1, MEPE, MFGE8, MGAT4A, MIA3, MSLN, MXRA8, NOTUM, NUCB1, P4HB, PCSK9, PDIA6, PENK, PNPLA2, PRKCSH, PROC, PRSS23, QSOX1, RCN1, SCG2, SCG3, SDC2, SERPINA1, SERPINA10, SERPINC1, SERPIND1, SHISA5, SPARCL1, SPP1, SPP2, STC2, TF, TGOLN2, TIMP1, TMEM132A, TNC, VCAN, VGF, VWA1, WFS1.
- FAM20C is functionally linked, without direction, to [same complex, same reaction] FAM20A.